Scnn1b mouse PMID:18024719 PMID:17430990
Organism: Mus musculus
Type: Gene Ontology causal activity model
Gene products: Scnn1a, Scnn1b, Scnn1g

Activities:
1. activity of Scnn1b [PMID 17430990, PMID 18024719]
   occurs in: pulmonary alveolus epithelium [PMID 18024719]
   is causally upstream of or within step 2 (epithelial fluid transport) [PMID 17430990, PMID 18024719] (Na+-driven alveolar fluid clearance (AFC))

2. epithelial fluid transport
   part of: lung alveolus development [PMID 17430990, PMID 18024719]

3. activity of Scnn1b [PMID 17430990]
   occurs in: pulmonary alveolus epithelium [PMID 17430990]
   is causally upstream of or within step 4 (epithelial fluid transport) [PMID 17430990]

4. epithelial fluid transport
   part of: multicellular organismal-level water homeostasis (part of regulation of body fluid levels) [PMID 17430990]

5. activity of Scnn1b [PMID 18024719]
   is causally upstream of or within step 6 (gene expression) [PMID 18024719] (a- and g-ENaC proteins were increased by 83% and 45%, respectively, compared with wild-type (WT) mice)

6. gene expression
   input: Scnn1a [PMID 18024719]; Scnn1g [PMID 18024719]

7. activity of Scnn1b [PMID 18024719]
   is causally upstream of or within step 8 (response to xenobiotic stimulus) [PMID 18024719] (Amiloride at the concentration 1 mM inhibited Na-driven alveolar fluid clearance (AFC) by 75% and 34% in WT and m/m mice, respectively; response to Terbutaline)

8. response to xenobiotic stimulus
Other statements:
- Scnn1b
- molecular_function
- response to xenobiotic stimulus